Lamb2
Organism: Mus musculus
Protein name: Laminin subunit beta-2

Receptors in cell-cell communication lists:
1. Rpsa (Small ribosomal subunit protein uS2): listed by Baccin 2020, Cain 2020, LIANA mouse consensus, NicheNet v1, OmniPath ligrecextra, Skelly 2018; ecm ligand; curators' verdict: correct; PMID 2970671
2. Dag1 (Dystroglycan 1): listed by CellChatDB v2, ConnectomeDB2025, LIANA mouse consensus, OmniPath ligrecextra; LAMININ signalling; ecm-receptor; KEGG: mmu04512; inferred from the human pair; stimulation; PMID 16709410, 7925941
3. Itgb1 (Integrin beta-1): listed by ConnectomeDB2025, NicheNet v1, OmniPath ligrecextra; inferred from the human pair; predicted; stimulation; PMID 16413178, 32196115
4. Cd44 (CD44 antigen): listed by CellChatDB v2, LIANA mouse consensus; LAMININ signalling; ecm-receptor; KEGG: mmu04512
5. Itga2+Itgb1: listed by CellChatDB v2, LIANA mouse consensus; LAMININ signalling; ecm-receptor; KEGG: mmu04512
6. Itga3 (Integrin alpha-3): listed by NicheNet v1, OmniPath ligrecextra; predicted; stimulation; PMID 32196115
7. Itga3+Itgb1: listed by CellChatDB v2, LIANA mouse consensus; LAMININ signalling; ecm-receptor; KEGG: mmu04512
8. Itga6 (Integrin alpha-6): listed by ConnectomeDB2025, NicheNet v1; inferred from the human pair; predicted; PMID 16413178, 7721947
9. Itga6+Itgb1: listed by CellChatDB v2, LIANA mouse consensus; LAMININ signalling; ecm-receptor; KEGG: mmu04512
10. Itga6+Itgb4: listed by CellChatDB v2, LIANA mouse consensus; LAMININ signalling; ecm-receptor; KEGG: mmu04512
11. Itga7 (Integrin alpha-7): listed by ConnectomeDB2025, NicheNet v1; inferred from the human pair; predicted; PMID 16413178
12. Itga7+Itgb1: listed by CellChatDB v2, LIANA mouse consensus; LAMININ signalling; ecm-receptor; KEGG: mmu04512
13. Itga9+Itgb1: listed by CellChatDB v2, LIANA mouse consensus; LAMININ signalling; ecm-receptor; KEGG: mmu04512
14. Itgav+Itgb8: listed by CellChatDB v2, LIANA mouse consensus; LAMININ signalling; ecm-receptor; KEGG: mmu04512
15. Itgb4 (Integrin beta-4): listed by ConnectomeDB2025, NicheNet v1; inferred from the human pair; predicted; PMID 16413178, 7721947
16. Sv2a (Synaptic vesicle glycoprotein 2A): listed by CellChatDB v2, OmniPath ligrecextra; LAMININ signalling; ecm-receptor; KEGG: mmu04512; stimulation
17. Sv2b (Synaptic vesicle glycoprotein 2B): listed by CellChatDB v2, OmniPath ligrecextra; LAMININ signalling; ecm-receptor; KEGG: mmu04512; stimulation
18. Sv2c (Synaptic vesicle glycoprotein 2C): listed by CellChatDB v2, OmniPath ligrecextra; LAMININ signalling; ecm-receptor; KEGG: mmu04512; stimulation
19. A2A864: listed by OmniPath ligrecextra; stimulation; PMID 32196115, 16413178, 7721947, 10671376
20. A2APM2: listed by OmniPath ligrecextra; stimulation
21. Itga1+Itgb1: listed by CellChatDB v2; LAMININ signalling; ecm-receptor; KEGG: mmu04512
22. Plaur (Urokinase plasminogen activator surface receptor): listed by NicheNet v1; predicted